Organism: Homo sapiens
Source: CollecTRI2
Regulator class: candidate transcription cofactor
Content: signed links from curated resources and from text mining of abstracts (ExTRI2); counts in brackets are statements of an increase or a decrease

Activated targets (7):
- ATF4 (activating transcription factor 4): ExTRI2; PMID 27785372
- BMP2 (bone morphogenetic protein 2): ExTRI2 (2 up, 0 down); PMID 34003800
- CD40 (CD40 molecule): ExTRI2; PMID 15720441
- CD80 (CD80 molecule): ExTRI2; PMID 15720441
- CXCL14 (C-X-C motif chemokine ligand 14): ExTRI2; PMID 33529710
- DDX18 (DEAD-box helicase 18): ExTRI2 (2 up, 0 down); PMID 36976498
- GCM1 (GCM transcription factor 1): ExTRI2; PMID 18163532

Repressed targets (6):
- MIAT (myocardial infarction associated transcript): ExTRI2 (1 up, 1 down); PMID 31797919
- METTL3 (methyltransferase 3, N6-adenosine-methyltransferase complex catalytic subunit): ExTRI2 (1 up, 1 down); PMID 36550779
- EOMES (eomesodermin): ExTRI2; PMID 18163532
- SMAD7 (SMAD family member 7): ExTRI2 (1 up, 1 down); PMID 36550779
- CYP11A1 (cytochrome P450 family 11 subfamily A member 1): ExTRI2; PMID 34391879
- GPR137 (G protein-coupled receptor 137): ExTRI2 (0 up, 2 down); PMID 36920340

Targets with no sign in the literature, given a positive sign by the database's default rules (18):
- DDX56 (DEAD-box helicase 56): ExTRI2; PMID 36976498
- MUC1 (mucin 1, cell surface associated): ExTRI2; PMID 23279696
- CD44 (CD44 molecule (IN blood group)): ExTRI2; PMID 15615870
- HIF1A (hypoxia inducible factor 1 subunit alpha): ExTRI2; PMID 34922943
- IL12B (interleukin 12B): ExTRI2; PMID 15720441
- GYS1 (glycogen synthase 1): ExTRI2; PMID 34922943
- THOC1 (THO complex subunit 1): ExTRI2; PMID 10452591, 8551695, 8551051
- AQP1 (aquaporin 1 (Colton blood group)): ExTRI2; PMID 8542028
- CD109 (CD109 molecule): ExTRI2; PMID 9708575
- ASPH (aspartate beta-hydroxylase): ExTRI2; PMID 19087304
- SOX2 (SRY-box transcription factor 2): ExTRI2; PMID 26765775
- RPL21P10 (ribosomal protein L21 pseudogene 10): ExTRI2; PMID 38169562
- OPTN (optineurin): ExTRI2; PMID 35018683
- VWF (von Willebrand factor): ExTRI2; PMID 33110150, 22849435, 25650553
- NANOG (Nanog homeobox): ExTRI2; PMID 26765775
- ADCK1 (aarF domain containing kinase 1): ExTRI2; PMID 38169562
- CDH1 (cadherin 1): ExTRI2; PMID 34493304
- ALKBH2 (alkB homolog 2, alpha-ketoglutarate dependent dioxygenase): ExTRI2; PMID 20661249, 28269980

Regulator: ALKBH1 (alkB homolog 1, histone H2A dioxygenase)
